Chemical structure and mammalian glycosphingolipid (GSL) biosynthetic pathway
Application of the Antibody-Inducing Activity of Glycosphingolipids to Human Diseases. Tetsuya Okuda. Int J Mol Sci. 2021 Apr;22(7):3776. PMC8038663, Figure 1

Chemical structure and mammalian glycosphingolipid (GSL) biosynthetic pathway. (A) Chemical structure of a typical mammalian GSL, globotriaosylceramide (Gb3Cer), shown as an example. (B) Arrows and blue font indicate biosynthetic pathway and catalytic enzymes, respectively. Abbreviations: GlcCer, Glcβ1,1Cer; GalCer, Galβ1,1Cer; LacCer, Galβ1,4Glcβ1,1Cer; GM3, Siaα2,3Galβ1,4Glcβ1,1Cer; UGCG, UDP-glucose ceramide glucosyltransferase; UGT8, UDP glycosyltransferase 8; GAL3ST1, galactose-3-O-sulfotransferase 1; B4GALT5/6, β-1,4-galactosyltransferase 5/6; B3GNT5, UDP-GlcNAc: βGal β-1,3-N-acetylglucosaminyltransferase 5; A4GALT, α-1,4-galactosyltransferase; B4GALNT1, β-1,4-N-acetyl-galactosaminyltransferase 1; ST3GAL5, ST3 β-galactoside α-2,3-sialyltransferase 5; ST8SIA1, ST8 α-N-acetyl-neuraminide α-2,8-sialyltransferase 1.

Automatic matches of the figure's words to Homo sapiens gene names (unchecked): UGCG, UGT8, B4GALT5, ST3GAL5, GAL3ST1, B4GALNT1, ST8SIA1, B3GNT5, A4GALT
